Pathway figure: Landscape of new drugs in lymphoma
Paper: The landscape of new drugs in lymphoma. Anas Younes, et al. Nat Rev Clin Oncol. ;14(6):335-346. PMC5611863, F1
Automatic matches of the figure's words to Homo sapiens gene names (unchecked): BCR, SYK, BTK, CD79A, CD79B, CD19, LYN, BLNK, SAMD9L, CARD11, TEC, ITK, BMX, TXK, EGFR, FOS, JUN, ERBB2, ERBB4, BLK, BIK, JAK3

Caption: a | BCR signalling pathway. Selective inhibitors for Syk and Btk are either approved by regulatory agencies or are in clinical trials. b | SYK structure. SYK is a non-receptor protein-tyrosine kinase containing tandem SRC homology 2 (SH2) domains. SYK inhibitors are able to competitively bind to the ATP-binding pocket of the kinase domain. Most BTK inhibitors bind covalently to cysteine 481 (C481) residues in the BTK active site, c | BTK structure. BTK is composed of four major domains: an N-terminal pleckstrin homology (PH) domain, a TEC homology (TH) domain, two SRC homology domains (SH3 followed by SH2), and a C-terminal kinase domain. d | A list of kinases that contain a C481 residue in the active kinase site. The IC50 is shown for ibrutinib using a purified kinase assay.
